glucose degradation (oxidative)

Source: MetaCyc pathway diagram

Processes:
1. H2O + D-glucono-1,5-lactone => H+ + D-gluconate
   catalysed by: Gnl; L-galactono-γ-lactonase / D-galactono-γ-lactonase / gluconolactonase (inhibited by EDTA)
2. A + D-gluconate => A(H2) + 2-keto-D-gluconate
   catalysed by: gluconate 2-dehydrogenase complex (gluconate 2-dehydrogenase cytochrome c subunit, gluconate 2-dehydrogenase subunit 3, gluconate 2-dehydrogenase dehydrogenase subunit); D-gluconate dehydrogenase (PFL_0053, PFL_0054, PFL_0055)
3. 2-keto-D-gluconate + ATP => ADP + H+ + 2-dehydro-6-phospho-D-gluconate
   catalysed by: 2-ketogluconokinase (needs or is activated by Mg2+, Mn2+)
4. H+ + 2-dehydro-6-phospho-D-gluconate + NAD(P)H => D-gluconate 6-phosphate + NAD(P)+
   catalysed by: 2-keto-6-phosphogluconate reductase (inhibited by p-chloromercuribenzoate)
5. UQ [plasma membrane] + D-glucopyranose [outer membrane-bounded periplasmic space] => UQH2 [plasma membrane] + D-glucono-1,5-lactone [outer membrane-bounded periplasmic space]
   catalysed by: Gcd [outer membrane-bounded periplasmic space] (needs or is activated by pyrroloquinoline quinone [outer membrane-bounded periplasmic space], ubiquinone-8 [outer membrane-bounded periplasmic space], Mg2+ [outer membrane-bounded periplasmic space]) (inhibited by L-xylose [outer membrane-bounded periplasmic space], L-ribose [outer membrane-bounded periplasmic space], D-arabinose [outer membrane-bounded periplasmic space], α-D-lyxopyranose [outer membrane-bounded periplasmic space]); quinoprotein glucose dehydrogenase [plasma membrane] (needs or is activated by pyrroloquinoline quinone [plasma membrane]) (inhibited by 1,4-benzoquinone [plasma membrane])

Identifier: DHGLUCONATE-PYR-CAT-PWY
